Organism: Neisseria meningitidis serogroup C / serotype 2a (strain ATCC 700532 / DSM 15464 / FAM18)

Sub-pathway: hydrogen sulfide from sulfite (NADPH route)
Step 1 of 1: Sulfite reductase [NADPH] hemoprotein beta-component, gene cysI (NMC1091), UniProt A1KU05, EC 1.8.1.2
  hydrogen sulfide + 3 NADP(+) + 3 H2O = sulfite + 3 NADPH + 4 H(+) [RHEA:13801]
  Cofactors: siroheme, [4Fe-4S] cluster
  Function: Component of the sulfite reductase complex that catalyzes the 6-electron reduction of sulfite to sulfide. This is one of several activities required for the biosynthesis of L-cysteine from sulfate.
  Evidence for the pathway: by sequence model
Step 1 of 1: Sulfite reductase [NADPH] flavoprotein alpha-component, gene cysJ (NMC1092), UniProt A1KU06, EC 1.8.1.2
  hydrogen sulfide + 3 NADP(+) + 3 H2O = sulfite + 3 NADPH + 4 H(+) [RHEA:13801]
  Cofactors: FAD, FMN
  Evidence for the pathway: by sequence model

Pathway: hydrogen sulfide biosynthesis (sulfur metabolism) in Neisseria meningitidis serogroup C / serotype 2a (strain ATCC 700532 / DSM 15464 / FAM18).
